MNXR150901: 20,21-diprenylterpendole C oxidase

Reaction: 20,21-Diprenylterpendole C + 3 a reduced flavin + 3 O2 = lolitrem B + 3 an oxidized flavin + 4 H2O
Not balanced or not checked.
Compounds:
- 20,21-Diprenylterpendole C (MNXM1100347; keggC:C20595), C42H57NO5, charge 0, SMILES CC(C)=CCC1=CC=C2NC3=C(C[C@@H]4CC[C@@]5(O)[C@@]67O[C@@H]6[C@@H]6O[C@H](C=C(C)C)OC(C)(C)[C@H]6O[C@H]7CC[C@]5(C)[C@@]34C)C2=C1CC=C(C)C
- a reduced flavin (MNXM728238; chebi:62787), C12H11N4O2*, charge 0, SMILES [*]N1C2=CC(C)=C(C)C=C2NC2=C1NC(=O)NC2=O
- O2 (MNXM735438; chebi:15379), O2, charge 0, SMILES O=O
- lolitrem B (MNXM1100590; metacycM:CPD-17202), C42H55NO7, charge 0, SMILES CC(C)=CC1OC2C3OC34[C@H](CC[C@]3(C)[C@@]5(C)C6=C(C[C@@H]5CC[C@@]43O)C3=C4CC5C(C(=O)C4=CC=C3N6)C(C)(C)OC5(C)C)O[C@@H]2C(C)(C)O1
- an oxidized flavin (MNXM729100; chebi:60531), C12H8N4O2*, charge -1, SMILES [*]N1C2=CC(C)=C(C)C=C2N=C2C(=O)[N-]C(=O)N=C21
- H2O (WATER; mnx:WATER), H2O, charge 0, SMILES [H]O[H]
EC numbers: 1.14.14

The same reaction in each source database:
- MetaCyc RXN-15967 (20,21-diprenylterpendole C oxidase): 20,21-diprenylterpendole C + 3 a reduced [NADPH-hemoprotein reductase] + 3 dioxygen => lolitrem B + 3 an oxidized [NADPH-hemoprotein reductase] + 4 H2O
